SOR2 (SGD:S000002405)
GO-CAM causal activity model. Organism: Saccharomyces cerevisiae S288C.

Annotated activities:
- SOR2 has L-iditol 2-dehydrogenase (NAD+) activity [mutant phenotype: PMID 26996892]
- SOR2 acts in hexose metabolic process [sequence similarity: PMID 10938079]
- SOR2 has zinc ion binding [automatically integrated combinatorial: PMID 30358795]
Other statements:
- SOR2 has no recorded location [no data found: GO_REF:0000015]